Organism: Escherichia coli K-12 MG1655
Source: RegulonDB 14.5
Location: 3642380-3645182, reverse strand
Promoter sequences: the transcription start is the capital letter

Genes in order:
1. prlC (b3498): oligopeptidase A
2. rsmJ (b3497): 16S rRNA m2G1516 methyltransferase

Transcription units:
- prlC, rsmJ, from promoter prlCp (sigma32), start -56 from prlC, sequence cgccgcgaaagcgtaacgtttctcattgaaattcactacacttaaccccatgctacacacAttatgtaaagcgcctgttga. Weak evidence, PMID 16818608.

Operon: prlC-yhiQ
